One subsystem of OptFlux repository model iCyh755, a genome-scale metabolic model of an organism that the file does not name: 2 reactions and 2 genes.
The model file names no subsystems; reactions are grouped by the subsystem or pathway that their identifiers have in BiGG, VMH, KEGG or MetaCyc, so a group may be only a fragment of its pathway.

1. acetyl-CoA:phosphate acetyltransferase, EC 2.3.1.8
   Phosphate + Propionyl-CoA → CoA + Propionyl phosphate  (cytosol)
   Genes: Cyan8802_2640

2. ATP:acetate phosphotransferase, EC 2.7.2.1
   ATP + Propionate ⇌ ADP + Propionyl phosphate  (cytosol)
   Genes: Cyan8802_3937

Subsystem: Propanoate metabolism